Category: frizzled
Organism: Homo sapiens
Source: Surfaceome, functional category of intercellular communication
Parent category: receptor

Members (11):
FZD1, FZD10, FZD2, FZD3, FZD4, FZD5, FZD6, FZD7, FZD8, FZD9, SMO